RHEA:53800: ursodeoxycholate + lithocholoyl-CoA = ursodeoxycholoyl-CoA + lithocholate

Left side:
- ursodeoxycholate: CHEBI:78604; formula C24H39O4, charge -1; SMILES C[C@H](CCC(=O)[O-])[C@H]1CC[C@H]2[C@@H]3[C@@H](O)C[C@@H]4C[C@H](O)CC[C@]4(C)[C@H]3CC[C@]12C
- lithocholoyl-CoA [lithocholyl-CoA(4−)]: CHEBI:87438; formula C45H70N7O18P3S, charge -4; SMILES C[C@H](CCC(=O)SCCNC(=O)CCNC(=O)[C@H](O)C(C)(C)COP(=O)([O-])OP(=O)([O-])OC[C@H]1O[C@@H](n2cnc3c(N)ncnc32)[C@H](O)[C@@H]1OP(=O)([O-])[O-])[C@H]1CC[C@H]2[C@@H]3CC[C@@H]4C[C@H](O)CC[C@]4(C)[C@H]3CC[C@]12C
Right side:
- ursodeoxycholoyl-CoA [ursodeoxycholoyl-CoA(4−)]: CHEBI:137679; formula C45H70N7O19P3S, charge -4; SMILES C[C@H](CCC(=O)SCCNC(=O)CCNC(=O)[C@H](O)C(C)(C)COP(=O)([O-])OP(=O)([O-])OC[C@H]1O[C@@H](n2cnc3c(N)ncnc32)[C@H](O)[C@@H]1OP(=O)([O-])[O-])[C@H]1CC[C@H]2[C@@H]3[C@@H](O)C[C@@H]4C[C@H](O)CC[C@]4(C)[C@H]3CC[C@]12C
- lithocholate: CHEBI:29744; formula C24H39O3, charge -1; SMILES C[C@H](CCC(=O)[O-])[C@H]1CC[C@H]2[C@@H]3CC[C@@H]4C[C@H](O)CC[C@]4(C)[C@H]3CC[C@]12C
Reaction SMILES (left to right): [H][C@@]12C[C@H](O)CC[C@]1(C)[C@@]1([H])CC[C@@]3(C)[C@@]([H])(CC[C@]3([H])[C@H](C)CCC(=O)[O-])[C@]1([H])[C@@H](O)C2.[H][C@]12CC[C@@]3([H])[C@]4([H])CC[C@]([H])([C@]([H])(C)CCC(=O)SCCNC(=O)CCNC(=O)[C@H](O)C(C)(C)COP(=O)([O-])OP(=O)([O-])OC[C@H]5O[C@@H](N6C=NC7=C6N=CN=C7N)[C@H](O)[C@@H]5OP(=O)([O-])[O-])[C@@]4(C)CC[C@]3([H])[C@@]1(C)CC[C@@H](O)C2>>[H][C@@]12C[C@H](O)CC[C@]1(C)[C@@]1([H])CC[C@]3(C)[C@@]([H])([C@]([H])(C)CCC(=O)SCCNC(=O)CCNC(=O)[C@H](O)C(C)(C)COP(=O)([O-])OP(=O)([O-])OC[C@H]4O[C@@H](N5C=NC6=C5N=CN=C6N)[C@H](O)[C@@H]4OP(=O)([O-])[O-])CC[C@@]3([H])[C@]1([H])[C@@H](O)C2.[H][C@]12CC[C@]3([H])[C@]([H])(CC[C@@]4(C)[C@@]3([H])CC[C@]4([H])[C@H](C)CCC(=O)[O-])[C@@]1(C)CC[C@@H](O)C2
Status: approved, chemically balanced.

Enzymes curated in Swiss-Prot (1 proteins, 1 organisms):
- Clostridium scindens (strain JCM 10418 / VPI 12708): baiF, Bile acid CoA-transferase BaiF (P19413; physiological direction left-to-right; experimental; PMID:22021638)

Literature: PMID:22021638
